Pathway figure: Combined treatment with lenvatinib plus everolimus in renal cell carcinoma (RCC) xenograft mouse models
Paper: Targeting of tumor growth and angiogenesis underlies the enhanced antitumor activity of lenvatinib in combination with everolimus. Masahiro Matsuki, et al. Cancer Sci. 2017 Apr;108(4):763-771. PMC5406533, F5

Caption: Schematic models of multiple mechanisms of action underlying the antitumor activity of combined treatment with lenvatinib plus everolimus in renal cell carcinoma (RCC) xenograft mouse models. (a) Lenvatinib plus everolimus combination enhances the inhibition of both fibroblast growth factor (FGF)‐ and vascular endothelial growth factor (VEGF)‐induced tumor angiogenesis (e.g. Caki‐1 model). (b) Lenvatinib inhibits tumor angiogenesis and everolimus inhibits tumor cell proliferation, resulting in enhanced antitumor activity against RCC (e.g. A‐498 model). (c) Lenvatinib and everolimus cooperate to enhance activity against RCC cell proliferation that is dependent on the FGF receptor (FGFR) signaling pathway. This model is hypothetical but is plausible in light of reports of the importance of the FGF pathway in RCC pathogenesis. (d) Mechanistic model of the dual inhibition of VEGF receptor (VEGFR)/FGFR and downstream mTOR signaling pathway. The increased inhibition of phosphorylation at S6K (T421/S424) and S6 (S235/S236) due to combined treatment with lenvatinib plus everolimus may result from the dual inhibition of both the Erk1/2 and mammalian target of rapamycin (mTOR) signaling pathways. RTK, receptor tyrosine kinase.
